Regulon: yybP-ykoY regulon
Species: Thermus thermophilus HB27
Database: RegPrecise 3
Regulator family: RF00080
Regulog: yybP-ykoY - Deinococcus-Thermus
Regulator type: RNA regulatory element
Size: 4 genes in 2 operons
Method: comparative genomics reconstruction; positions are relative to the first gene's start codon

Regulated operons:
- yugP-TTC0541. Element: AAGTGAGTTCCGGGG... at -153 (score 49.2). Genes: yugP (TTC0540): Zn-dependent protease-like protein; TTC0541: Hypothetical conserved protein.
- ykoY-ykoX. Element: TACTGGGTCCGGTTG... at -141 (score 42.2). Genes: ykoY (TTC0142): Membrane protein TerC, possibly involved in tellurium resistance; ykoX (TTC0141): DedA family protein.
